MNXR202539: reaction in the MetaNetX namespace

Reaction: NADH (MNXM10) + acetophenone (MNXM1719) + H(+) (MNXM1) + NH4(+) (MNXM729302) = (S)-1-phenylethylamine (MNXM30494) + NAD(+) (MNXM8) + H2O (WATER)
Mass and charge balanced.
Compounds:
- NADH (MNXM10; chebi:57945), C21H27N7O14P2, charge -2, SMILES NC(=O)C1=CN([C@@H]2O[C@H](COP(=O)([O-])OP(=O)([O-])OC[C@H]3O[C@@H](N4C=NC5=C4N=CN=C5N)[C@H](O)[C@@H]3O)[C@@H](O)[C@H]2O)C=CC1
- acetophenone (MNXM1719; chebi:27632), C8H8O, charge 0, SMILES CC(=O)C1=CC=CC=C1
- H(+) (MNXM1; mnx:PROTON), H, charge 1, SMILES [H+]
- NH4(+) (MNXM729302; chebi:28938), H4N, charge 1, SMILES [H][N+]([H])([H])[H]
- (S)-1-phenylethylamine (MNXM30494; chebi:141108), C8H12N, charge 1, SMILES C[C@H]([NH3+])C1=CC=CC=C1
- NAD(+) (MNXM8; chebi:57540), C21H26N7O14P2, charge -1, SMILES NC(=O)C1=CC=C[N+]([C@@H]2O[C@H](COP(=O)([O-])OP(=O)([O-])OC[C@H]3O[C@@H](N4C=NC5=C4N=CN=C5N)[C@H](O)[C@@H]3O)[C@@H](O)[C@H]2O)=C1
- H2O (WATER; mnx:WATER), H2O, charge 0, SMILES [H]O[H]

The same reaction in each source database:
- Rhea 76871: (S)-1-phenylethylamine + NAD(+) + H2O = acetophenone + NH4(+) + NADH + H(+)
